19S proteasome regulatory complex
Organism: Homo sapiens
Complex Portal accession: CPX-8964
Also called: 19S Proteasome Regulatory Particle; PA700 Proteasome activator; ATP-dependent activator, PA700; 19S Regulatory Particle
Assembly: Hetero 20-mer

The major proteasome regulator when bound to the barrel-shaped 20S Proteasome (CPX-8806) to form the 26S proteasome (single-capped, CPX-5993) or the 30S Proteasome (double-capped, CPX-9086). Recognises and deubiquitinates substrates as they enter the 20S catalytic core, thereby enabling protein degradation and maintaining cellular protein homeostasis. Abundantly found as free 19S near synapses, where there is a large demand for protein turnover. Free 19S is thought to have a moonlighting role as a deubiquitinase (DUB) and independently regulates synaptic proteins in the absence of the 20S core proteasome. The 19S regulatory particle is comprised of 19 integral subunits including six proteasome AAA-ATPases (PSMC1-6) and 13 non-ATPase subunits. PSMD2, PSMD4 and ADRM1 bind to conjugated ubiquitin tags on a protein, while the DUBs, USP14 and UCHL5 (and PSMD14 when bound to 20S) remove ubiquitin modifications and facilitate degradation of the conjugated substrate, thereby enabling the 26S proteasome to degrade substrates in a highly regulated ubiquitin-dependent manner, ensuring its role as the major activator for intracellular proteolysis.

Properties: Subdivided into two subcomplexes, the lid and the base. The lid is composed of nine non-ATPase subunits (PSMD3, PSMD6-8, PSMD11-14 and SEM1), and the base, a ring of six different AAA+ family ATPases (PSMC1-6), as well as three ubiquitin receptors (PSMD2, PSMD4 and ADRM1). PSMD4 (P55036) acts as the hinge between the lid and base subcomplexes of the 19S, and is considered to be a factor that stabilizes the lid-base interaction and recognizes the ubiquitin chain. PSMC1-6 constitute the molecular motor of the 26S proteasome and use ATP-dependent motions to unfold and translocate protein substrates into the 20S proteolytic core. The minimal components needed for a free 19S subcomplex to exhibit DUB activity is not known but it is possible that free 19S states experimentally detected could represent a mixture of assembly states that are distinct from the 20S-bound 19S described here. Complex components included here are based on the 19S regulatory particle described in PMID: 33729481.

Gene Ontology: proteasome accessory complex (GO:0022624); deubiquitinase activity (GO:0101005); synaptic vesicle (GO:0008021); regulation of AMPA receptor activity (GO:2000311)

Components:
PSMD11 (26S proteasome non-ATPase regulatory subunit 11, UniProt O00231), 1 copy
PSMD12 (26S proteasome non-ATPase regulatory subunit 12, UniProt O00232), 1 copy
PSMD14 (Ubiquitin C-terminal hydrolase PSMD14, UniProt O00487), 1 copy
PSMD3 (26S proteasome non-ATPase regulatory subunit 3, UniProt O43242), 2 copies
PSMC3 (26S proteasome regulatory subunit 6A, UniProt P17980), 1 copy
PSMC2 (26S proteasome regulatory subunit 7, UniProt P35998), 1 copy
PSMC4 (26S proteasome regulatory subunit 6B, UniProt P43686), 1 copy
PSMD8 (26S proteasome non-ATPase regulatory subunit 8, UniProt P48556), 1 copy
PSMD7 (26S proteasome non-ATPase regulatory subunit 7, UniProt P51665), 1 copy
PSMD4 (26S proteasome non-ATPase regulatory subunit 4, UniProt P55036), 1 copy
SEM1 (26S proteasome complex subunit SEM1, UniProt P60896), 1 copy
PSMC1 (26S proteasome regulatory subunit 4, UniProt P62191), 1 copy
PSMC5 (26S proteasome regulatory subunit 8, UniProt P62195), 1 copy
PSMC6 (26S proteasome regulatory subunit 10B, UniProt P62333), 1 copy
PSMD2 (26S proteasome non-ATPase regulatory subunit 2, UniProt Q13200), 1 copy
PSMD6 (26S proteasome non-ATPase regulatory subunit 6, UniProt Q15008), 1 copy
ADRM1 (Proteasomal ubiquitin receptor ADRM1, UniProt Q16186), 1 copy
PSMD1 (26S proteasome non-ATPase regulatory subunit 1, UniProt Q99460), 1 copy
PSMD13 (26S proteasome non-ATPase regulatory subunit 13, UniProt Q9UNM6), 1 copy

EC: 3.4.19.-
Evidence: biological system reconstruction evidence based on orthology evidence used in manual assertion (ECO:0005544)
References: PMID 33729481, PMID 37228199, PMID 35625547, PMID 37508510